Pathway figure: Examples of Metabolic Pathway Linking Gut Microbiota to Cardiovascular Diseases
Paper: The Gut Microbiome and its Role in Cardiovascular Diseases. W. H. Wilson Tang, et al. Circulation. ;135(11):1008-1010. PMC5354081, Figure
Candidate Homo sapiens genes, from OCR of the figure and alias matching: CD36, NLRP3, CYP7A1, CYP27A1
